7-carboxy-3-hydroxyheptanoyl-coa (cpd16650) in ModelSEED biochemistry

formula C9H10O3, charge 0, mass 166.0

Formed in:
- H2O + trans-7-carboxyhept-2-enoyl-coa <=> 7-carboxy-3-hydroxyheptanoyl-coa (rxn12258)
Consumed in:
- NAD + H+ + 7-carboxy-3-hydroxyheptanoyl-coa <=> NADH + 7-carboxy-3-oxoheptanoyl-coa (rxn12259)